Factor V activator RVV-V gamma (UniProt P18965, HMDBP12689); also called Russel's viper venom FV activator gamma, Snake venom serine protease, RVV-V gamma, SVSP

Organism: Daboia siamensis
EC: 3.4.21.95
Specific function: Venom serine protease that selectively activates factor V (F5) in a calcium-independent manner. It cleaves the Arg(1545)-Ser(1546) linkage in the human factor V molecule. Induces the coagulation of mammalian plasma.
Domains: Trypsin (PF00089)

Associated metabolites:
Bz-Arg-OEt

Gene Ontology:
Cellular component: extracellular region
Molecular function: toxin activity; serine-type endopeptidase activity

References:
PMID 21640745, PMID 3053712, PMID 20054136